MNXR146562: Trimethylamine N-oxide reductase (demethylmenaquinol 8)

Reaction: trimethylamine (MNXM1094294) + 2-demethylmenaquinone-8 (MNXM2178) + H2O (WATER) = H(+) (MNXM1) + 2-demethylmenaquinol-8 (MNXM558) + trimethylamine N-oxide (MNXM736072)
Mass and charge balanced.
Compounds:
- trimethylamine (MNXM1094294; chebi:58389), C3H10N, charge 1, SMILES C[NH+](C)C
- 2-demethylmenaquinone-8 (MNXM2178; chebi:48455), C50H70O2, charge 0, SMILES CC(C)=CCC/C(C)=C/CC/C(C)=C/CC/C(C)=C/CC/C(C)=C/CC/C(C)=C/CC/C(C)=C/CC/C(C)=C/CC1=CC(=O)C2=CC=CC=C2C1=O
- H2O (WATER; mnx:WATER), H2O, charge 0, SMILES [H]O[H]
- H(+) (MNXM1; mnx:PROTON), H, charge 1, SMILES [H+]
- 2-demethylmenaquinol-8 (MNXM558; chebi:61873), C50H72O2, charge 0, SMILES CC(C)=CCC/C(C)=C/CC/C(C)=C/CC/C(C)=C/CC/C(C)=C/CC/C(C)=C/CC/C(C)=C/CC/C(C)=C/CC1=CC(O)=C2C=CC=CC2=C1O
- trimethylamine N-oxide (MNXM736072; chebi:15724), C3H9NO, charge 0, SMILES C[N+](C)(C)[O-]

The same reaction in each source database:
- BiGG TMAOR2 (Trimethylamine N-oxide reductase (demethylmenaquinol 8)): 2-Demethylmenaquinone 8 + H2O H2O + Trimethylamine = 2-Demethylmenaquinol 8 + H+ + Trimethylamine N-oxide
- Rhea 30583: 2-demethylmenaquinol-8 + trimethylamine N-oxide + H(+) = 2-demethylmenaquinone-8 + trimethylamine + H2O
- ModelSEED rxn09315 (Trimethylamine N-oxide reductase (demethylmenaquinol 8); TMAOR2): H+ + (CH3)3NO + 2-Demethylmenaquinol 8 = H2O + (CH3)3N + 2-Demethylmenaquinone 8
